A KEGG ortholog group

## Pathways
* Epithelial cell signaling in Helicobacter pylori infection (map05120)

The ortholog described above: outer membrane protein HopZ
KEGG ortholog K15845
Symbol: hopZ

## References
* Peck B et al. Conservation, localization and expression of HopZ, a protein involved in adhesion of Helicobacter pylori. Nucleic Acids Res 27:3325-33 (1999) PMID:10454640
